EDICT syndrome
KEGG disease H02426
Category: Congenital malformation

EDICT syndrome is an autosomal dominant syndrome characterized by endothelial dystrophy, iris hypoplasia, congenital cataract, and stromal thinning. It has been reported that a single-base substitution in the seed region of miR-184 causes EDICT syndrome.

[Genes]
- MIR184 (microRNA 184)

[Classification]
- Human diseases in ICD-11 classification > 09 Diseases of the visual system > Disorders of the eyeball anterior segment > Disorders of the cornea > 9A78  Certain specified disorders of cornea

[Cross-references]
- ICD-11: 9A78.5Y
- OMIM: 614303

[References]
- Hughes AE et al. Familial keratoconus with cataract: linkage to the long arm of chromosome 15 and exclusion of candidate genes. Invest Ophthalmol Vis Sci 44:5063-6 (2003) doi:10.1167/iovs.03-0399
- Iliff BW et al. A single-base substitution in the seed region of miR-184 causes EDICT syndrome. Invest Ophthalmol Vis Sci 53:348-53 (2012) doi:10.1167/iovs.11-8783
